A drug

Properties
* Component: Ethinyl estradiol, (Segesterone acetate | Segesterone)

Efficacy
* Contraceptive

This drug is Ethinylestradiol and segesterone.
KEGG drug D11654
Also called: Annovera (TN)

Products
* ANNOVERA (Mayne Pharma)

Classification
* USP drug classification > Contraceptives > Contraceptives, Other > Ethinyl Estradiol/ Segesterone Acetate

Comment
* Product: D11654<US>

Cross-references
* PubChem: 405226521
